Relations of Homo sapiens DENND10 in Comparative Toxicogenomics Database, through Pathway Commons
Gene-to-gene relations here were derived automatically, often by joining two papers through a shared chemical. They need not mean that one gene acts on the other.

DENND10 has its expression controlled by INS [PMID 28628672].
DENND10 is affected by 3-isobutyl-1-methyl-7H-xanthine [PMID 28628672]; 4,4'-sulfonyldiphenol [PMID 28628672]; N(alpha)-methyl-L-tryptophan [PMID 31054353]; Resveratrol [PMID 23557933]; aflatoxin B1 [PMID 22100608]; aristolochic acid A [PMID 33212167]; benzo[a]pyrene [PMID 32234424]; bisphenol A [PMID 21932408, 25181051, 28628672, 29275510, 33296240]; copper(II) sulfate [PMID 19549813]; dexamethasone [PMID 28628672]; dioxygen [PMID 24236059]; doxorubicin [PMID 29803840]; indometacin [PMID 28628672]; ivermectin [PMID 32959892]; nickel atom [PMID 23195993]; sunitinib [PMID 31533062]; trichostatin A [PMID 28542535]; valproic acid [PMID 23179753].